Candidate Drosophila melanogaster genes, from OCR of the figure and alias matching: InR, Pten, Pdk1, Akt, Tsc, tor, mTor, S6k

Caption: Models of the insulin-signaling pathway in Drosophila and regulation of d4E-BP by phosphorylation. (A) A common pathway regulates 4E-BP and S6K. The regulation of 4E-BP is dependent on signaling from Inr-PI3K-Akt-TSC and TOR. The regulation of S6K is also effected by PDK1 and the same upstream elements. The different size of the Akt typeface is to illustrate that the intensity of signaling toward TSC affects 4E-BP and S6K differentially. (B) The pattern of phosphorylation of d4E-BP as observed by IEF-SDS-PAGE may result from one of three possible models. (i) In the primed model, d4E-BP is already phosphorylated at Thr37 and is subsequently phosphorylated on one additional site, Thr46, after insulin stimulation. (ii) In the sequential model, d4E-BP is phosphorylated on Thr37 and then Thr46 (or vice versa). (iii) In the coordinated model, d4E-BP is phosphorylated coordinately on Thr37 and Thr46.
Paper: Signaling from Akt to FRAP/TOR Targets both 4E-BP and S6K in Drosophila melanogaster. Mathieu Miron, et al. Mol Cell Biol. 2003 Dec;23(24):9117-9126. PMC309682, F6
Pathway figure: Models of the insulin-signaling pathway in Drosophila and regulation of d4E-BP by phosphorylation
